EC 3.2.1.76: L-iduronidase (BRENDA) (part 4 of 4)
Reaction: O-(alpha-L-iduronic acid)-(1-4)-D-O-(alpha glucosamine 6-sulfate)-(1-4)-L-O-(alpha-L-iduronic acid)-D-O-2,5-anhydro-mannitol 6-sulfate + H2O = D-O-(alpha glucosamine 6-sulfate)-(1-4)-L-O-(alpha-L-iduronic acid)-D-O-2,5-anhydro-mannitol 6-sulfate + alpha-L-iduronic acid

Application:
- diagnostics (determining residual IDUA activity in fibroblasts of MPS I patients may be helpful to predict MPS I phenotype. Early recognition of the phenotype of MPS I patients is essential to timely initiate the most appropriate therapeutic strategy); Homo sapiens [Oussoren 2013]
- drug development (mutant AGT-181 might be useful as a therapeutic approach to treatment of the brain in Hurlers syndrome); Homo sapiens [Boado 2009]
- medicine (a clone overexpressing the enzyme and, after encapsulation in alginate microcapsules, correcting MPS I human skin fibroblasts.These capsules can be surgically implanted in sites which are difficult to reach such as the brain of animal models and can be an approach for the treatment of MPS I and other lysosomal storage disorders); Homo sapiens [Baldo 2012]
- medicine (administration of a high dose of the enzyme or development of a recombinant alpha-L-iduronidase containing many mannose 6-phosphate residues is required for further improvement of enzyme replacement therapy for skeletal disorders caused by mucopolysaccharidosis I); Homo sapiens [Tsukimura 2008]
- medicine (alpha-L-iduronidase is used in enzyme replacement therapy approved for mucopolysaccharidosis type I treatment); Homo sapiens [Jung 2013]
- medicine (as there is a difference in IDUA structural change between the severe mucopolysaccharidosis type I group and the attenuated one, except for a couple of mutations, structural analysis can help predict the clinical outcome of the disease); Homo sapiens [Sugawara 2008]
- medicine (commercially available recombinant human laronidase (Aldurazyme) infusion is safe and effective in stabilizing or improving pulmonary function and physical endurance. Preclinical trials of the enzyme in the canine, dog and feline model and clinicial trials with affected patients with mucopolysaccharidosis type I); Homo sapiens [Pastores 2008]
- medicine (currently approved laronidase dose regimen, to treat the lysosomal storage disorder mucopolysaccharidosis type I, has similar efficacy and potentially improved safety compared to regimens using higher doses, regardless of dose frequency. The approved 0.58 mg/kg/week laronidase dose regimen provides near-maximal reductions in glycosaminoglycan storage and the best benefit-to-risk ratio. The 1.2 mg/kg every 2 weeks regimen may be an acceptable alternative for patients with difficulty receiving weekly infusions, but the long-term effects of this regimen are unknown. In general, laronidase therapy is safe and well tolerated in all treatment groups); Homo sapiens [Giugliani 2009]
- medicine (effectiveness of enzyme replacement therapy with laronidase on the range of motion of upper extremities and influence on activities of daily living of patients with mucopolysaccharidosis type I, MPS I, overview. MPS I has a spectrum of clinical severity, and is subdivided into three phenotypes: Hurler syndrome, that is severe, Hurler-Scheie syndrome, that is intermediate, and Scheie syndrome, that is attenuated); Homo sapiens [Tylki-Szymanska 2010a]
- medicine (hIDUA is used for enzyme replacement therapy in MPS I patients); Homo sapiens [Fu 2009]
- medicine (intrathecal administration of recombinant human IDU, with potential dosing every 2-3 months, may provide benefit for the treatment of central nervous system disease in mucopolysaccharidosis type I patients); Homo sapiens, Felis catus [Vite 2011]
- medicine (long-term clinical benefit and safety of laronidase in attenuated patients with mucopolysaccharidosis I. Laronidase effectively treats respiratory dysfunction, poor endurance, restricted mobility, hepatomegaly, and decreased quality of life. Prompt disease recognition and early and sustained treatment with laronidase will maximize these important benefits of treatment); Homo sapiens [Clarke 2009]
- medicine (the benefit of enzyme replacement therapy with recombinant laronidase before hematopoietic stem cell transplantation for mucopolysaccharidosis I is linked to improvement in patient's pretransplantation condition and thus tolerance of such intensive therapy. Short-term use of laronidase is not associated with increased risk of either graft-versus-host-disease or graft failure); Homo sapiens [Wynn 2009]
- medicine (the enzyme is a target for enzyme replacement therapy of lysosomal storage disorders of mucopolysaccharidosis type I patients, the therapy depends on efficient uptake of recombinant enzyme into tissues of patients); Homo sapiens [Prince 2004]
- medicine (the enzyme is a target for enzyme replacement therapy of mucopolysaccharidosis type I patients); Homo sapiens [Yogalingam 2004]
- medicine (the enzyme is useful in treatment of mucopolysaccharidosis type I, MPS I, by enzyme replacement therapy); Homo sapiens [Tylki-Szymanska 2010b]
- medicine (the enzyme is useful in treatment of mucopolysaccharidosis type I, MPS I. In three patients with attenuated MPSA I, treated by laronidase, patients 2 and 3 display significant cognitive improvement within 2 years, and patients 1 and 3 display improvement, on MRI scans of the brain, overview); Homo sapiens [Valayannopoulos 2010]
- medicine (the recombinant enzyme is used in enzyme relacement therapy of the Hurler form of mucopolysaccharidosis type I, MPSI, the enzyme is administered intraventricularly in to 31 Sprague-Dawley rat brains showing penetration of the brain and uptak into neurons and glial cells, rat tissue distribution of human recombinant enzyme activity, overview); Homo sapiens [Belichenko 2005]
- pharmacology (exploitation of alternative receptor systems that are independent of glycosylation but allow for efficient delivery to the lysosome); Homo sapiens [Prince 2004]
- pharmacology (the enzyme is used in enzyme replacement therapy of mucopolysaccharidosis type I, MPSI, changes in hair morphology of MPSI patients treated with recombinant human enzyme, overview); Homo sapiens [Kloska 2005]

Names used:
- the enzyme belongs to the CAZY 39 structural family; Homo sapiens [Rempel 2005]
- Aldurazyme; Homo sapiens [Pastores 2008, Wynn 2009, Giugliani 2009]
- Aldurazyme (commercial preparation); Homo sapiens [Artola 2018, Cardon 2019]
- Aldurazyme commercial preparation; Homo sapiens [Wraith 2007]
- alpha-IDUA; Homo sapiens [Cheng 2018]
- alpha-iduronidase; Homo sapiens [Fu 2009]
- alpha-L-iduronidase; Homo sapiens, Mus musculus, Felis catus [Yogalingam 2004, Prince 2004, Laradi 2005, Hein 2004, Rempel 2005, Belichenko 2005, Pabba 2006, Di Domenico 2006, Wang 2008, Chen 2006, Chung 2007, Wraith 2007, Downing 2006, Kermode 2007, Tsukimura 2008, Sugawara 2008, Wynn 2009, Giugliani 2009, Clarke 2009, Kasper 2010, Tylki-Szymanska 2010a, Tylki-Szymanska 2010b, Galpin 2010, Sun 2011, Vite 2011]
- alpha-L-iduronidase; further papers [Maita 2012, Lu 2012, Baldo 2012, Jung 2013, Oussoren 2013, Ou 2014, Maita 2013, Cheng 2018, Artola 2018, Breier 2017, Cardon 2019, Liu 2023]
- alpha-L-iduronidase A; Homo sapiens [Kasper 2010]
- glycosaminoglycan alpha-L-iduronohydrolase; Homo sapiens [Cheng 2018]
- hIDUA; Homo sapiens [Maita 2012, Maita 2013]
- IDU; Homo sapiens, Felis catus [Prince 2004, Belichenko 2005, Pabba 2006, Vite 2011]
- IDUA; Homo sapiens, Mus musculus [Yogalingam 2004, Laradi 2005, Hein 2004, Rempel 2005, Di Domenico 2006, Wang 2008, Chen 2006, Chung 2007, Downing 2006, Kermode 2007, Tsukimura 2008, Pastores 2008, Sugawara 2008, Kasper 2010, Fu 2009, Galpin 2010, Sun 2011, Lu 2012, Baldo 2012, Jung 2013, Oussoren 2013, Ou 2014, Artola 2018, Breier 2017, Cardon 2019]
- IDUA; further papers [Liu 2023, Doherty 2023]
- iduronidase; Homo sapiens [Pastores 2008, Boado 2009]
- laronidase; Homo sapiens [Wraith 2007, Tsukimura 2008, Wynn 2009, Giugliani 2009, Clarke 2009, Tylki-Szymanska 2010a, Valayannopoulos 2010, Tylki-Szymanska 2010b]
- rIDUA_RLT (recombinant enzyme); Homo sapiens [Cardon 2019]

References:
[Kloska 2005] Kloska, A.; Bohdanowicz, J.; Konopa, G.; Tylki-Szym?ska, A.; Jakobkiewicz-Banecka, J.; Czartoryska, B.; Liberek, A.; Wegrzyn, A.; Wegrzyn, G. Changes in hair morphology of mucopolysaccharidosis I patients treated with recombinant human alpha-L-iduronidase (laronidase, Aldurazyme) (2005), Am. J. Med. Genet. A, 139, 199-203.
[Yogalingam 2004] Yogalingam, G.; Guo, X.H.; Muller, V.J.; Brooks, D.A.; Clements, P.R.; Kakkis, E.D.; Hopwood, J.J. Identification and molecular characterization of alpha-L-iduronidase mutations present in mucopolysaccharidosis type I patients undergoing enzyme replacement therapy (2004), Hum. Mutat., 24, 199-207.
[Prince 2004] Prince, W.S.; McCormick, L.M.; Wendt, D.J.; Fitzpatrick, P.A.; Schwartz, K.L.; Aguilera, A.I.; Koppaka, V.; Christianson, T.M.; Vellard, M.C.; Pavloff, N.; Lemontt, J.F.; Qin, M.; Starr, C.M.; Bu, G.; Zankel, T.C. Lipoprotein receptor binding, cellular uptake, and lysosomal delivery of fusions between the receptor-associated protein (RAP) and alpha-L-iduronidase or acid alpha-glucosidase (2004), J. Biol. Chem., 279, 35037-35046.
[Laradi 2005] Laradi, S.; Tukel, T.; Erazo, M.; Shabbeer, J.; Chkioua, L.; Khedhiri, S.; Ferchichi, S.; Chaabouni, M.; Miled, A.; Desnick, R.J. Mucopolysaccharidosis I: alpha-L-iduronidase mutations in three tunisian families (2005), J. Inherit. Metab. Dis., 28, 1019-1026.
[Hein 2004] Hein, L.K.; Bawden, M.; Muller, V.J.; Sillence, D.; Hopwood, J.J.; Brooks, D.A. alpha-L-Iduronidase premature stop codons and potential read-through in mucopolysaccharidosis type I patients (2004), J. Mol. Biol., 338, 453-462.
[Rempel 2005] Rempel, B.P.; Clarke, L.A.; Withers, S.G. A homology model for human alpha-L-iduronidase: insights into human disease (2005), Mol. Genet. Metab., 85, 28-37.
[Belichenko 2005] Belichenko, P.V.; Dickson, P.I.; Passage, M.; Jungles, S.; Mobley, W.C.; Kakkis, E.D. Penetration, diffusion, and uptake of recombinant human alpha-L-iduronidase after intraventricular injection into the rat brain (2005), Mol. Genet. Metab., 86, 141-149.
[Pabba 2006] Pabba, J.; Rempel, B.P.; Withers, S.G.; Vasella, A. Synthesis of glycaro-1,5-lactams and tetrahydrotetrazolopyridine-5-carboxylates: inhibitors of beta-D-glucuronidase and alpha-L-iduronidase (2006), Helv. Chim. Acta, 89, 635-666.
[Di Domenico 2006] Di Domenico, C.; Di Napoli, D.; Gonzalez Y. Reyero, E.; Lombardo, A.; Naldini, L.; Di Natale, P. Limited transgene immune response and long-term expression of human alpha-L-iduronidase in young adult mice with mucopolysaccharidosis type I by liver-directed gene therapy (2006), Hum. Gene Ther., 17, 1112-1121.
[Wang 2008] Wang, D.; Worsham, D.N.; Pan, D. Co-expression of MGMT(P140K) and alpha-L-iduronidase in primary hepatocytes from mucopolysaccharidosis type I mice enables efficient selection with metabolic correction (2008), J. Gene Med., 10, 249-259.
[Chen 2006] Chen, F.; Vitry, S.; Hocquemiller, M.; Desmaris, N.; Ausseil, J.; Heard, J.M. Alpha-L-iduronidase transport in neurites (2006), Mol. Genet. Metab., 87, 349-358.
[Chung 2007] Chung, S.; Ma, X.; Liu, Y.; Lee, D.; Tittiger, M.; Ponder, K.P. Effect of neonatal administration of a retroviral vector expressing alpha-L-iduronidase upon lysosomal storage in brain and other organs in mucopolysaccharidosis I mice (2007), Mol. Genet. Metab., 90, 181-192.
[Wraith 2007] Wraith, J.E.; Beck, M.; Lane, R.; van der Ploeg, A.; Shapiro, E.; Xue, Y.; Kakkis, E.D.; Guffon, N. Enzyme replacement therapy in patients who have mucopolysaccharidosis I and are younger than 5 years: results of a multinational study of recombinant human alpha-L-iduronidase (laronidase) (2007), Pediatrics, 120, e37-e46.
[Downing 2006] Downing, W.L.; Galpin, J.D.; Clemens, S.; Lauzon, S.M.; Samuels, A.L.; Pidkowich, M.S.; Clarke, L.A.; Kermode, A.R. Synthesis of enzymatically active human alpha-L-iduronidase in Arabidopsis cgl (complex glycan-deficient) seeds (2006), Plant Biotechnol. J., 4, 169-181.
[Kermode 2007] Kermode, A.R.; Zeng, Y.; Hu, X.; Lauson, S.; Abrams, S.R.; He, X. Ectopic expression of a conifer Abscisic Acid Insensitive3 transcription factor induces high-level synthesis of recombinant human alpha-L-iduronidase in transgenic tobacco leaves (2007), Plant Mol. Biol., 63, 763-776.
[Tsukimura 2008] Tsukimura, T.; Tajima, Y.; Kawashima, I.; Fukushige, T.; Kanzaki, T.; Kanekura, T.; Ikekita, M.; Sugawara, K.; Suzuki, T.; Togawa, T.; Sakuraba, H. Uptake of a recombinant human alpha-L-iduronidase (laronidase) by cultured fibroblasts and osteoblasts (2008), Biol. Pharm. Bull., 31, 1691-1695.
[Pastores 2008] Pastores, G.M. Laronidase (Aldurazyme): enzyme replacement therapy for mucopolysaccharidosis type I (2008), Expert. Opin. Biol. Ther., 8, 1003-1009.
[Sugawara 2008] Sugawara, K.; Saito, S.; Ohno, K.; Okuyama, T.; Sakuraba, H. Structural study on mutant alpha-L-iduronidases: insight into mucopolysaccharidosis type I (2008), J. Hum. Genet., 53, 467-474.
[Wynn 2009] Wynn, R.F.; Mercer, J.; Page, J.; Carr, T.F.; Jones, S.; Wraith, J.E. Use of enzyme replacement therapy (Laronidase) before hematopoietic stem cell transplantation for mucopolysaccharidosis I: experience in 18 patients (2009), J. Pediatr., 154, 135-139.
[Giugliani 2009] Giugliani, R.; Rojas, V.M.; Martins, A.M.; Valadares, E.R.; Clarke, J.T.; Goes, J.E.; Kakkis, E.D.; Worden, M.A.; Sidman, M.; Cox, G.F. A dose-optimization trial of laronidase (Aldurazyme) in patients with mucopolysaccharidosis I (2009), Mol. Genet. Metab., 96, 13-19.
[Clarke 2009] Clarke, L.A.; Wraith, J.E.; Beck, M.; Kolodny, E.H.; Pastores, G.M.; Muenzer, J.; Rapoport, D.M.; Berger, K.I.; Sidman, M.; Kakkis, E.D.; Cox, G.F. Long-term efficacy and safety of laronidase in the treatment of mucopolysaccharidosis I (2009), Pediatrics, 123, 229-240.
[Kasper 2010] Kasper, D.C.; Iqbal, F.; Dvorakova, L.; Zeman, J.; Magner, M.; Bodamer, O.; Pollak, A.; Herkner, K.R.; Item, C.B. Rapid and accurate denaturating high performance liquid chromatography protocol for the detection of alpha-L-iduronidase mutations causing mucopolysaccharidosis type I (2010), Clin. Chim. Acta, 411, 345-350.
[Boado 2009] Boado, R.J.; Hui, E.K.; Lu, J.Z.; Pardridge, W.M. AGT-181: expression in CHO cells and pharmacokinetics, safety, and plasma iduronidase enzyme activity in Rhesus monkeys (2009), J. Biotechnol., 144, 135-141.
[Tylki-Szymanska 2010a] Tylki-Szymanska, A.; Marucha, J.; Jurecka, A.; Syczewska, M.; Czartoryska, B. Efficacy of recombinant human alpha-L-iduronidase (laronidase) on restricted range of motion of upper extremities in mucopolysaccharidosis type I patients (2010), J. Inherit. Metab. Dis., 33, 151-157.
[Valayannopoulos 2010] Valayannopoulos, V.; Boddaert, N.; Barbier, V.; Le Merrer, M.; Caillaud, C.; de Lonlay, P. Cognitive and neuroradiological improvement in three patients with attenuated MPS I treated by laronidase (2010), Mol. Genet. Metab., 100, 20-23.
[Tylki-Szymanska 2010b] Tylki-Szymanska, A.; Rozdzynska, A.; Jurecka, A.; Marucha, J.; Czartoryska, B. Anthropometric data of 14 patients with mucopolysaccharidosis I: retrospective analysis and efficacy of recombinant human alpha-L-iduronidase (laronidase) (2010), Mol. Genet. Metab., 99, 10-17.
[Fu 2009] Fu, L.; Miao, Y.; Lo, S.; Seto, T.; Sun, S.; Xu, Z.; Clemens, S.; Clarke, L.; Kermode, A.; Jiang, L. Production and characterization of soluble human lysosomal enzyme ?-iduronidase with high activity from culture media of transgenic tobacco BY-2 cells (2009), Plant Sci., 177, 668-675.
[Galpin 2010] Galpin, J.; Clemens, S.; Kermode, A. The carboxy-terminal ER-retention motif, SEKDEL, influences the N-linked glycosylation of recombinant human ?-l-iduronidase but has little effect on enzyme activity in seeds of Brassica napus and Nicotiana tabacum (2010), Plant Sci., 178, 440-447.
[Sun 2011] Sun, L.; Li, C.; Song, X.; Zheng, N.; Zhang, H.; Dong, G. Three novel alpha-L-iduronidase mutations in 10 unrelated Chinese mucopolysaccharidosis type I families (2011), Genet. Mol. Biol., 34, 195-200.
[Vite 2011] Vite, C.H.; Wang, P.; Patel, R.T.; Walton, R.M.; Walkley, S.U.; Sellers, R.S.; Ellinwood, N.M.; Cheng, A.S.; White, J.T.; O’Neill, C.A.; Haskins, M. Biodistribution and pharmacodynamics of recombinant human alpha-L-iduronidase (rhIDU) in mucopolysaccharidosis type I-affected cats following multiple intrathecal administrations (2011), Mol. Genet. Metab., 103, 268-274.
[Maita 2012] Maita, N.; Taniguchi, H.; Sakuraba, H. Crystallization, X-ray diffraction analysis and SIRAS phasing of human alpha-L-iduronidase (2012), Acta Crystallogr. Sect. F, 68, 1363-1366.
[Lu 2012] Lu, F.; Lico, L.; Hung, S. Synthesis of a fluorogenic substrate for alpha-L-iduronidase (2012), Arkivoc, 2013, 13-21.
[Baldo 2012] Baldo, G.; Quoos Mayer, F.; Burin, M.; Carrillo-Farga, J.; Matte, U.; Giugliani, R. Recombinant encapsulated cells overexpressing alpha-L-iduronidase correct enzyme deficiency in human mucopolysaccharidosis type I cells (2012), Cells Tissues Organs, 195, 323-329.
[Jung 2013] Jung, G.; Pabst, M.; Neumann, L.; Berger, A.; Lubec, G. Characterization of alpha-L-iduronidase (Aldurazyme) and its complexes (2013), J. Proteomics, 80, 26-33.
[Oussoren 2013] Oussoren, E.; Keulemans, J.; van Diggelen, O.P.; Oemardien, L.F.; Timmermans, R.G.; van der Ploeg, A.T.; Ruijter, G.J. Residual alpha-L-iduronidase activity in fibroblasts of mild to severe mucopolysaccharidosis type I patients (2013), Mol. Genet. Metab., 109, 377-381.
[Ou 2014] Ou, L.; Herzog, T.L.; Wilmot, C.M.; Whitley, C.B. Standardization of alpha-L-iduronidase enzyme assay with Michaelis-Menten kinetics (2014), Mol. Genet. Metab., 111, 113-115.
[Maita 2013] Maita, N.; Tsukimura, T.; Taniguchi, T.; Saito, S.; Ohno, K.; Taniguchi, H.; Sakuraba, H. Human alpha-L-iduronidase uses its own N-glycan as a substrate-binding and catalytic module (2013), Proc. Natl. Acad. Sci. USA, 110, 14628-14633.
[Cheng 2018] Cheng, W.C.; Lin, C.K.; Li, H.Y.; Chang, Y.C.; Lu, S.J.; Chen, Y.S.; Chang, S.Y. A combinatorial approach towards the synthesis of non-hydrolysable triazole-iduronic acid hybrid inhibitors of human alpha-L-iduronidase discovery of enzyme stabilizers for the potential treatment of MPSI (2018), Chem. Commun. (Camb.), 54, 2647-2650 .
[Artola 2018] Artola, M.; Kuo, C.L.; McMahon, S.A.; Oehler, V.; Hansen, T.; van der Lienden, M.; He, X.; van den Elst, H.; Florea, B.I.; Kermode, A.R.; van der Marel, G.A.; Gloster, T.M.; Codee, J.D.C.; Overkleeft, H.S.; Aerts, J.M.F.G. New irreversible alpha-L-iduronidase inhibitors and activity-based probes (2018), Chemistry, 24, 19081-19088 .
[Breier 2017] Breier, A.C.; Ce, J.; Mezzalira, J.; Daitx, V.V.; Moraes, V.C.; Goldim, M.P.S.; Coelho, J.C. alpha-L-iduronidase and arylsulfatase B in dried blood spots on filter paper Biochemical parameters and time stability (2017), Clin. Biochem., 50, 431-435 .
[Cardon 2019] Cardon, F.; Pallisse, R.; Bardor, M.; Caron, A.; Vanier, J.; Ele Ekouna, J.P.; Lerouge, P.; Boitel-Conti, M.; Guillet, M. Brassica rapa hairy root based expression system leads to the production of highly homogenous and reproducible profiles of recombinant human alpha-L-iduronidase (2019), Plant Biotechnol. J., 17, 505-516 .
[Liu 2023] Liu, D.; Jiang, Z.; Deng, L.; Li, H.; Jiang, H. Identification of an alpha-L-iduronidase (IDUA) M1T mutation in a Chinese family with autosomal recessive mucopolysaccharidosis I (2023), Ann. N. Y. Acad. Sci., 1526, 114-125.
[Doherty 2023] Doherty, G.G.; Ler, G.J.M.; Wimmer, N.; Bernhardt, P.V.; Ashmus, R.A.; Vocadlo, D.J.; Armstrong, Z.; Davies, G.J.; Maccarana, M.; Li, J.P.; Kayal, Y.; Ferro, V. Synthesis of uronic acid 1-azasugars as putative inhibitors of alpha-iduronidase, beta-glucuronidase and heparanase (2023), ChemBioChem, 24, e202200619.